Organism: Homo sapiens

Ligands in cell-cell communication lists:
MIF (Macrophage migration inhibitory factor): listed by CellChatDB (via LIANA), CellChatDB v2, Cellinker (via LIANA), LIANA consensus; MIF signalling; secreted signaling; PMID 29637711, 24760155

Receptor: CD74+CXCR4